MNXR120238: reaction in the MetaNetX namespace

Reaction: a (3R,5Z)-3-hydroxy-tetradec-5-enoyl-[acp] = a 3-cis-5-cis-tetradeca-3,5-dienoyl-[acp] + H2O
Mass and charge balanced.
Compounds:
- a (3R,5Z)-3-hydroxy-tetradec-5-enoyl-[acp] (MNXM147397; metacycM:3R-5Z-3-hydroxy-tetradec-5-enoyl-ACPs), C28H49N3O10PS*2, charge -1, SMILES [*]N[C@@H](COP(=O)([O-])OCC(C)(C)[C@@H](O)C(=O)NCCC(=O)NCCSC(=O)C[C@H](O)C/C=C\CCCCCCCC)C([*])=O
- a 3-cis-5-cis-tetradeca-3,5-dienoyl-[acp] (MNXM148713; metacycM:Cis-D3-cis-D5-tetradeca-dienoyl-ACPs), C28H47N3O9PS*2, charge -1, SMILES [*]N[C@@H](COP(=O)([O-])OCC(C)(C)[C@@H](O)C(=O)NCCC(=O)NCCSC(=O)C/C=C\C=C/CCCCCCCC)C([*])=O
- H2O (WATER; mnx:WATER), H2O, charge 0, SMILES [H]O[H]
EC numbers: 4.2.1

The same reaction in each source database:
- MetaCyc RXN-16617: a (3R,5Z)-3-hydroxy-tetradec-5-enoyl-[acp] = a 3-cis-5-cis-tetradeca-3,5-dienoyl-[acp] + H2O
- ModelSEED rxn48370: 3R-5Z-3-hydroxy-tetradec-5-enoyl-ACPs = H2O + Cis-D3-cis-D5-tetradeca-dienoyl-ACPs
